Published model T_Maritima: Glucan Metabolism
Organism: Thermotoga maritima MSB8
5 reactions and 6 genes.
The model file names no subsystems; reactions are grouped by the subsystem or pathway that their identifiers have in BiGG, VMH, KEGG or MetaCyc, so a group may be only a fragment of its pathway.

1. glucan hydrolysis by beta-1,4- and beta-1,3 glucosidase (GLS)
   beta-1,3/1,4-glucan (Barley, n=4, Glc beta1->3,4 Glc) + 3 H2O -> 4 D-Glucose  (cytoplasm)
   Genes: TM_0024 or (TM_0025 or TM_0076) or TM_1524

2. glucan hydrolysis by beta-1,4- and beta-1,3 glucosidase (GLS2)
   beta-1,3/1,4-glucan (Barley, n=6, Glc beta1->3,4 Glc) + 5 H2O -> 6 D-Glucose  (cytoplasm)
   Genes: TM_1524 or (TM_0025 or TM_0076) or TM_0024

3. glucan hydrolysis by beta-1,4- and beta-1,3 glucosidase (GLS2e)
   beta-1,3/1,4-glucan (Barley, n=1500, Glc beta1->3,4 Glc) + 249 H2O -> 250 beta-1,3/1,4-glucan (Barley, n=6, Glc beta1->3,4 Glc)  (extracellular)
   Genes: TM_0305 or TM_1525

4. glucan hydrolysis by beta-1,4- and beta-1,3 glucosidase (GLS3e)
   beta-1,3/1,4-glucan (Barley, n=1500, Glc beta1->3,4 Glc) + 309 H2O -> 180 beta-1,3/1,4-glucan (Barley, n=4, Glc beta1->3,4 Glc) + 130 beta-1,3/1,4-glucan (Barley, n=6, Glc beta1->3,4 Glc)  (extracellular)
   Genes: TM_1525 or TM_0305

5. glucan hydrolysis by beta-1,4- and beta-1,3 glucosidase (GLSe)
   beta-1,3/1,4-glucan (Barley, n=1500, Glc beta1->3,4 Glc) + 374 H2O -> 375 beta-1,3/1,4-glucan (Barley, n=4, Glc beta1->3,4 Glc)  (extracellular)
   Genes: TM_0305 or TM_1525